Archaeosine-tRNA biosynthesis in Methanococcus maripaludis (strain C6 / ATCC BAA-1332)

Class: tRNA modification

Member: tRNA-guanine(15) transglycosylase, gene tgtA (MmarC6_0282), UniProt A9A6B5, EC 2.4.2.48
  guanosine(15) in tRNA + 7-cyano-7-carbaguanine = 7-cyano-7-carbaguanosine(15) in tRNA + guanine [RHEA:43164]
  Cofactors: Zn(2+)
  Function: Exchanges the guanine residue with 7-cyano-7-deazaguanine (preQ0) at position 15 in the dihydrouridine loop (D-loop) of archaeal tRNAs.
  Evidence for the pathway: by sequence model
